MNXR140913: 2.4.2.-

Reaction: UDP + isovitexin-7-O-xyloside = UDP-alpha-D-xylose + isovitexin
Mass and charge balanced.
Compounds:
- UDP (MNXM1102128; chebi:58223), C9H11N2O12P2, charge -3, SMILES O=C1C=CN([C@@H]2O[C@H](COP(=O)([O-])OP(=O)([O-])[O-])[C@@H](O)[C@H]2O)C(=O)N1
- isovitexin-7-O-xyloside (MNXM732029; metacycM:CPD-10349), C26H28O14, charge 0, SMILES O=C1C=C(C2=CC=C(O)C=C2)OC2=CC(O[C@@H]3OC[C@@H](O)[C@H](O)[C@H]3O)=C([C@@H]3O[C@H](CO)[C@@H](O)[C@H](O)[C@H]3O)C(O)=C12
- UDP-alpha-D-xylose (MNXM1363954; chebi:57632), C14H20N2O16P2, charge -2, SMILES O=C1C=CN([C@@H]2O[C@H](COP(=O)([O-])OP(=O)([O-])O[C@H]3OC[C@@H](O)[C@H](O)[C@H]3O)[C@@H](O)[C@H]2O)C(=O)N1
- isovitexin (MNXM732874; chebi:58447), C21H19O10, charge -1, SMILES O=C1C=C(C2=CC=C(O)C=C2)OC2=C1C(O)=C([C@@H]1O[C@H](CO)[C@@H](O)[C@H](O)[C@H]1O)C([O-])=C2
EC numbers: 2.4.1

The same reaction in each source database:
- MetaCyc RXN-9714 (2.4.2.-): isovitexin + UDP-alpha-D-xylose => isovitexin-7-O-xyloside + UDP
- ModelSEED rxn25781 (2.4.2.-; RXN-9714.c): UDP-xylose + Isovitexin = UDP + isovitexin-7-O-xyloside
